Pathway figure: Dual-substrate microbial biosynthesis of monoterpene esters (MEs)
Paper: A microbial platform for selective biosynthesis of monoterpene esters. Dianqi Yang, et al. Nat Commun. 2026;17(NA). PMC13223304, F1

Caption: a Dual-substrate visualization facilitates the elucidation and development of ME biosynthetic pathways using alcohol acyltransferases (AATs) in Escherichia coli. The three distinct biosynthetic routes of ME biosynthesis include (I) esterification of monoterpenol (MT, outer right circle) with short-chain fatty acid- or aromatic-derived acyl-CoAs (inner right circle) into monoterpenol ester (MTE), (II) esterification of monoterpenoic acid (MTa)-derived acyl-CoAs (MT, outer left circle) with short-chain fatty alcohol (inner left circle) into monoterpenoate ester (MTaE), and (III) esterification of MTa-derived acyl-CoAs with MT into monoterpenyl monoterpenoate ester (MtMtaE), a type of dimeric MEs that are composed of four isoprene units same to the diterpenes, while not biosynthesized from geranylgeranyl pyrophosphate. MT1-11 includes chrysanthemol, lavandulol, geraniol, nerol, perillyl alcohol, L-carveol, fenchol, borneol, linalool, α-terpineol, and terpinen-4-ol. Short-chain fatty acids a–h, enzymatically activated with HS-CoA, include acetyl-CoA, propionyl-CoA, butyryl-CoA, isobutyryl-CoA, and valeryl-CoA. Aromatic acids 6-8, enzymatically activated with HS-CoA, include benzoyl-CoA, phenylacetyl-CoA, and phenylpropionyl-CoA. MTa 1-5, enzymatically activated with HS-CoA, include chrysanthemoyl-CoA, lavanduloyl-CoA, geranoyl-CoA, neroyl-CoA, and S-(-)-perillyl-CoA. Short-chain fatty alcohols a’-c’ include ethanol, propanol, and butanol. b Structure-guided protein engineering, dual-substrate molar ratio tuning, and modular coculture engineering enable ME biosynthesis from diversity to specificity
